Heme biosynthesis

Organism: Homo sapiens
Source: Reactome R-HSA-189451; GO: heme biosynthetic process (GO:0006783)

Parent pathway: Porphyrin metabolism

Although heme is synthesised in virtually all tissues, the principal sites of synthesis are erythroid cells (~85%) and hepatocytes (most of the remainder). Eight enzymes are involved in heme biosynthesis, four each in the mitochondria and the cytosol (Layer et al. 2010). The process starts in the mitochondria with the condensation of succinyl CoA (from the TCA cycle) and glycine to form 5-aminolevulinate (ALA). The next four steps take place in the cytosol. Two molecules of ALA are condensed to form the monopyrrole porphobilinogen (PBG). The next two steps convert four molecules of PBG into the cyclic tetrapyrrole uroporphyringen III, which is then decarboxylated into coproporphyrinogen III. The last three steps occur in the mitochondria and involve modifications to the tetrapyrrole side chains and finally, insertion of iron. In addition to these synthetic steps, a spontaneous cytosolic reaction allows the formation of uroporphyringen I which is then enzymatically decarboxylated to coproporphyrinogen I, which cannot be metabolized further in humans. Also, lead can inactivate ALAD, the enzyme that catalyzes PBG synthesis, and ferrochelatase, the enzyme that catalyzes heme synthesis (Ponka et al. 1999, Aijoka et al. 2006).
The porphyrias are disorders that arise from defects in the enzymes of heme biosynthesis. Defective pathway enzymes after ALA synthase result in accumulated substrates which can cause either skin problems, neurological complications, or both due to their toxicity in higher concentrations. They are broadly classified as hepatic porphyrias or erythropoietic porphyrias, based on the site of the overproduction of the substrate. Each defect is described together with the reaction it affects (Peoc'h et al. 2016).
PMID: 16839620, 10522552, 26774916, 20506125

Steps, following the curated links (steps without a link are placed after those that make their inputs):

Reaction 1: heme b(in) = heme b(out)
Feline leukemia virus subgroup C receptor-related protein 1 isoform 2 (FLVCR1-2), located on the mitochondrial membrane of all hematopoietic tissues, is a heme transporter that mediates heme efflux from the mitochondrion to the cytosol (Chiabrando et al. 2012). Silencing of FLVCR1-2 causes mitochondrial heme accumulation and termination of erythroid differentiation.
Reaction: heme [mitochondrial matrix] -> ferroheme [cytosol]
Enzyme or catalyst: FLVCR1-2 [mitochondrial inner membrane], heme transmembrane transporter activity
Where:
  heme = ferroheme b(2-)
  ferroheme = ferroheme b(2-)
PMID: 23187127
Next: step 3, step 2
Leads on, in another pathway, to: N binds to heme (in SARS-CoV-2 targets host intracellular signalling and regulatory pathways); HMOX1 dimer, HMOX2 cleave heme (in Iron uptake and transport)

Reaction 2: heme b(in) = heme b(out)
Heme is utilised as a prosthetic group in the production of hemoproteins inside cells. However, when intracellular heme accumulation occurs, heme is able to exert its pro-oxidant and cytotoxic action. The amount of free heme must be tightly controlled to maintain cellular homeostasis and avoid pathological conditions (Chiabrando et al. 2014). The heme transporter FLVCR is expressed in intestine and liver tissue, but also in developing erythroid cells where it is required to protect them from heme toxicity (Quigley et al, 2004; Rey et al, 2008). Two different isoforms have been described. FLVCR1-1 (FLVCR1a) resides in the plasma membrane and is responsible for heme detoxification in several cell types, such as erythroid progenitors, endothelial cells, hepatocytes, lymphocytes and intestinal cells.
Reaction: ferroheme [cytosol] -> heme [extracellular region]
Enzyme or catalyst: FLVCR1-1 [plasma membrane], heme transmembrane transporter activity
PMID: 18815190, 24782769, 15369674
Next: step 19

Reaction 3: Export of heme to the blood by ABCG2
Heme is utilised as a prosthetic group in the production of hemoproteins inside cells. However, when intracellular heme accumulation occurs, heme is able to exert its pro-oxidant and cytotoxic action. The amount of free heme must be tightly controlled to maintain cellular homeostasis and avoid pathological conditions (Chiabrando et al. 2014). The tetrameric efflux pump ATP-binding cassette sub-family G member 2 (ABCG2) (Xu et al. 2004) can relieve cells from toxic heme concentrations even against a concentration gradient. It is expressed in placenta, liver, and small intestine (Krishnamurthy et al. 2004, Doyle & Ross 2003, Zhang et al. 2003).
Reaction: ferroheme [cytosol] + H2O [cytosol] + ATP [cytosol] -> heme [extracellular region] + ADP [cytosol] + Pi [cytosol] + H+ [cytosol]
Enzyme or catalyst: ABCG2 tetramer [plasma membrane], ABC-type heme transporter activity (EC 7.6.2.5)
Where:
  ABCG2 tetramer = complex of 4 HC-ABCG2
  HC-ABCG2: with L-cystine (cross-link) at 603
PMID: 15044468, 14576842, 24782769, 15001581, 12958161
Next: step 19

Reaction 4: ALAS condenses SUCC-CoA and Gly to form dALA
The committed step for porphyrin synthesis is the formation of 5-aminolevulinate (ALA) by condensation of glycine (from the general amino acid pool) and succinyl-CoA (from the TCA cycle), in the mitochondrial matrix. The reaction is catalyzed by two different ALA synthases, one expressed ubiquitously (ALAS1) and the other only expressed in erythroid precursors (ALAS2). Both enzymes are expressed as homodimers and require pyridoxal 5-phosphate as a cofactor.
No disease-causing mutations of ALAS1 have been recognised in humans. Mutations in ALAS2 cause X-linked sideroblastic anaemia (XLSA), characterised by a microcytic hypochromic anaemia.
Reaction: Gly + SUCC-CoA + H+ -> CO2 + dALA + CoA
Compartment: mitochondrial matrix
Enzyme or catalyst: ALAS1,2, 5-aminolevulinate synthase activity (EC 2.3.1.37)
Negative regulators: heme
Where:
  Gly = glycine zwitterion
  SUCC-CoA = succinyl-CoA(5-)
  dALA = 5-ammoniolevulinate
  CoA = coenzyme A(4-)
  ALAS1,2 = any of ALAS1 homodimer (pyridoxal phosphate cofactor), ALAS2 homodimer (pyridoxal phosphate cofactor)
  ALAS1 homodimer (pyridoxal phosphate cofactor) = complex of 2 PXLP-ALAS1
  PXLP-ALAS1: with N6-pyridoxal phosphate-L-lysine
  ALAS2 homodimer (pyridoxal phosphate cofactor) = complex of 2 PXLP-K391-ALAS2
  PXLP-K391-ALAS2: with N6-pyridoxal phosphate-L-lysine at 391
PMID: 1939222, 16121195
Next: step 5

Reaction 5: Mitochondrial dALA translocates to cytosol
5-aminolevulinate (dALA) is transported from the mitochondrial matrix to the cytosol. While indirect studies suggest that activity of the ABCB10 transporter is correlated with dALA production (Bayeva et al. 2013), biochemical studies of the purified protein indicate that dALA is not a transported substrate (Qiu et al. 2015), leaving the transporter that mediates dALA export to the cytosol and the role of ABCB10 in heme biosynthesis unknown.
Reaction: dALA [mitochondrial matrix] -> dALA [cytosol]
PMID: 26053025, 23720443
Next: step 6

Reaction 6: ALAD condenses 2 dALAs to form PBG
5-Aminolevulinic acid dehydratase (ALAD aka porphobilinogen synthase, PBGS), catalyzes the asymmetric condensation of two molecules of ALA to form porphobilinogen (PBG). The substrate that becomes the acetyl side chain-containing half of PBG is called A-side ALA; the half that becomes the propionyl side chains and the pyrrole nitrogen is called P-ALA (Jaffe 2004). PBG is the first pyrrole formed, the precursor to all tetrapyrrole pigments such as heme and chlorophyll. There are at least eight bonds that are made or broken during this reaction. The active form of the ALAD enzyme is an octamer complexed with eight Zn2+ ions, four that are strongly bound and four that are weakly bound. The four weakly bound ones are dispensible for enzyme activity in vitro (Bevan et al. 1980; Mitchell et al. 2001).
Deficiencies of ALAD enzyme in vivo are associated with 5-aminolevulinate dehydratase-deficient porphyria (e.g., Akagi et al. 2000).
Reaction: 2 dALA -> PBG + 2 H2O + H+
Compartment: cytosol
Enzyme or catalyst: 8x(ALAD:Zn2+), porphobilinogen synthase activity (EC 4.2.1.24)
Negative regulators: 8xALAD:Pb2+:Zn2+
Where:
  PBG = porphobilinogen(1-)
  8x(ALAD:Zn2+) = complex of 8 ALAD, 8 Zn2+
  8xALAD:Pb2+:Zn2+ = complex of 4 Pb2+, 8 ALAD, 4 Zn2+
  Pb2+ = lead(0)
PMID: 7354072, 10706561, 11032836, 11032841, 15381398
Next: step 7

Reaction 7: 4 PBGs bind to form HMB
Cytosolic porphobilinogen deaminase catalyzes the polymerization of four molecules of porphobilinogen (PBG) to generate hydroxymethylbilane (HMB), an unstable tetrapyrrole. This reaction is the first step in the formation of the tetrapyrrole macrocycle. Two isoforms of porphobilinogen deaminase are generated by alternative splicing, one expresssed in erythroid tissues and one ubiquitously expressed in the body. Deficiencies of both forms of PBG deaminase are associated with acute intermittent porphyria.
Reaction: 4 PBG + H2O -> 4 NH4+ + HMBL
Compartment: cytosol
Enzyme or catalyst: HMBS:DIPY, hydroxymethylbilane synthase activity (active unit: HMBS) (EC 2.5.1.61)
Where:
  HMBL = preuroporphyrinogen(8-)
  HMBS:DIPY = complex of DIPY, HMBS
  DIPY = dipyrromethane
PMID: 12773194, 7354069
Next: step 8, step 17

Reaction 8: UROS transforms HMB to URO3
Cytosolic uroporphyrinogen III synthase (URO3S) catalyzes the conversion of HMB (hydroxymethylbilane) to uroporphyrinogen III, a reaction involving ring closure and intramolecular rearrangement. Uroporphyrinogen III represents a branch point for the pathways leading to formation of heme, chlorophyll and corrins. HMB is rapidly converted from a linear tetrapyrrole to the cyclic form. Deficiencies of URO3S in vivo are associated with congenital erythropoietic porphyria.
Reaction: HMBL -> URO3 + H2O
Compartment: cytosol
Enzyme or catalyst: UROS, uroporphyrinogen-III synthase activity (EC 4.2.1.75)
Where:
  URO3 = uroporphyrinogen III(8-)
PMID: 3805019, 7592565
Next: step 9

Reaction 9: UROD decarboxylates URO3 to COPRO3
Cytosolic uroporphyrinogen decarboxylase (UROD) catalyzes the sequntial removal of four carboxylic groups from the acetic acid side chains of uroporphyrinogen III (URO3) to form coproporphyrinogen III (COPRO3) (de Verneuil et al. 1983). Human UROD is a dimer (Whitby et al. 1998). Heterogenous and homogenous deficiencies of UROD are associated with porphyria cutanea tarda and hepatoerythropoietic porphyria respectively in vivo (Moran-Jiminez et al. 1996).
Reaction: URO3 + 4 H+ -> 4 CO2 + COPRO3
Compartment: cytosol
Enzyme or catalyst: 2xUROD, carbon-carbon lyase activity (EC 4.1)
Where:
  COPRO3 = coproporphyrinogen III(4-)
  2xUROD = complex of 2 UROD
PMID: 6822570, 8644733, 9564029
Next: step 10

Reaction 10: Cytosolic COPRO3 translocates to mitochondrial intermembrane space
Coproporpyrinogen III (COPRO3) enters the mitochondrial intermembrane space from the cytosol. It is not known whether this process is facilitated by a transporter (Grandchamp et al. 1978).
Reaction: COPRO3 [cytosol] -> COPRO3 [mitochondrial intermembrane space]
PMID: 31872
Next: step 11

Reaction 11: CPO transforms COPRO3 to PPGEN9
O2-dependent coproporpyrinogen oxidase (CPO) catalyzes the conversion of coproporphyrinogen III (COPRO3) to protoporphyrinogen IX (PPGEN9) (Martasek et al. 1994). The localization of the human enzyme to the mitochondrial intermembrane space is inferred from studies of the homologous rat enzyme (Elder and Evans 1978). The human enzyme functions as a homodimer (Lee et al. 2005). Enzyme deficiency is associated with hereditary coproporphyria in vivo.
Reaction: O2 + COPRO3 + H+ -> 2 CO2 + H2O + PPGEN9
Compartment: mitochondrial intermembrane space
Enzyme or catalyst: 2xCPO, coproporphyrinogen oxidase activity (EC 1.3.3.3)
Where:
  PPGEN9 = protoporphyrinogen(2-)
  2xCPO = complex of 2 CPOX(111-454)
PMID: 16176984, 8159699, 666752, 16258391
Next: step 12

Reaction 12: PPO oxidises PPGEN9 to PRIN9
Six electrons are oxidized in protophorphyrinogen IX (PPGEN9) to form the planar macrocycle protoporphyrin IX (PRIN9). This reaction is performed by the enzyme protoporphyrinogen oxidase (PPO). PPO functions as a homodimer containing one noncovalently-bound FAD. The protein resides on the outer surface of the inner mitochondrial membrane. PPO deficiency is associated with variegate porphyria in vivo (Dailey & Dailey 1996; Wang et al. 2013).
Reaction: 3 O2 + PPGEN9 -> PRIN9 + 3 H2O2
Compartment: mitochondrial intermembrane space
Enzyme or catalyst: 2xPPOX:FAD, protoporphyrinogen oxidase activity, oxygen as acceptor (EC 1.3.3.4)
Where:
  PRIN9 = protoporphyrin(2-)
  2xPPOX:FAD = complex of 2 PPOX, FAD
PMID: 23467411, 8771201
Next: step 13

Reaction 13: Mitochondrial intermembrane PRIN9 translocates to mitochondrial matrix
Protoporphyrin IX (PRIN9) is transported into the mitochondrial matrix where it becomes available for the last step in the heme biosynthetic pathway. The transporter that mediates this event is unknown (Krishnamurthy et al. 2006).
Reaction: PRIN9 [mitochondrial intermembrane space] -> PRIN9 [mitochondrial matrix]
PMID: 17006453
Next: step 14

Reaction 14: FECH binds Fe2+ to PRIN9 to form heme
Ferrochelatase (FECH) catalyzes the insertion of ferrous iron into protoporphyrin IX (PRIN9) to form heme. FECH is localized on the matrix surface of the inner mitochondrial membrane and this reaction takes place within the mitochondrial matrix. The enzyme functions as a homodimer with each monomer containing a nitric oxide-sensitive 2Fe-2S cluster. Enzyme deficiency is associated with erythropoietic protoporphyria in vivo, and inhibition of ferrochelatase activity is a clinically important consequence of lead poisoning (Piomelli et al. 1987).
Reaction: PRIN9 [mitochondrial matrix] + Fe2+ [mitochondrial matrix] -> heme b [mitochondrial inner membrane] + 2 H+ [mitochondrial matrix]
Enzyme or catalyst: 2x(FECH:2Fe-2S cluster) [mitochondrial inner membrane], protoporphyrin ferrochelatase activity (EC 4.98.1.1)
Negative regulators: Pb2+ [mitochondrial matrix]
Where:
  2x(FECH:2Fe-2S cluster) = complex of 2 FECH, 2 2Fe-2S
PMID: 11175906, 3327432
Next: step 15

Reaction 15: COX10 transforms heme to heme O
Heme A and less frequently heme O function as prosthetic groups of heme-copper respiratory oxidases(Rivett et al. 2021). Mitochondrial protoheme IX farnesyltransferase (COX10) mediates the transformation of protoheme IX (heme) and farnesyl diphosphate (FAPP) to heme O (Glerum & Tzagoloff 1994). COX10 is highly expressed in muscle, heart and brain (Murakami et al. 1997).
Reaction: FPP [mitochondrial matrix] + H2O [mitochondrial matrix] + heme b [mitochondrial inner membrane] -> heme O [mitochondrial inner membrane] + PPi [mitochondrial matrix]
Enzyme or catalyst: COX10(?-443) [mitochondrial inner membrane], protoheme IX farnesyltransferase activity (EC 2.5.1.141)
Where:
  FPP = 2-trans,6-trans-farnesyl diphosphate(3-)
  heme O = ferroheme o(2-)
PMID: 8078902, 34428995, 9177788
Next: step 16

Reaction 16: COX15 transforms heme O to heme A
Heme A is the prosthetic group of cytochrome c oxidase, the terminal enzyme in the respiratory chain. It is formed by the action of cytochrome c oxidase assembly protein COX15 homolog (COX15) on heme O, coupled to the conversion of an unknown hydrogen acceptor molecule to its cognate hydrogen donor (Petruzzella et al. 1998, Antonicka et al. 2003, Rivett et al. 2021). Defects in COX15 cause of mitochondrial complex IV deficiency (MT-C4D; MIM:220110), also called cytochrome c oxidase deficiency resulting in a disorder of the mitochondrial respiratory chain seen as heterogeneous clinical manifestations, ranging from isolated myopathy to severe multisystem disease affecting several tissues and organs (Antonicka et al. 2003). Defects in COX15 also cause Leigh syndrome (LS; MIM:256000), an early-onset progressive neurodegenerative disorder characterised by the presence of focal, bilateral lesions in one or more areas of the central nervous system (Oquendo et al. 2004, Bugiani et al. 2005).
Reaction: heme O [mitochondrial inner membrane] + H2O [mitochondrial matrix] + 2 hydrogen acceptor [mitochondrial matrix] -> 2 hydrogen donor [mitochondrial matrix] + heme A [mitochondrial inner membrane]
Enzyme or catalyst: COX15 [mitochondrial inner membrane], heme A synthase activity (EC 1.17.99.9)
Where:
  heme A = ferroheme a(2-)
PMID: 15235026, 9878253, 34428995, 15863660, 12474143

Reaction 17: HMBL spontaneously transforms to URO1
Hydroxymethybilane (HMBL) can spontaneously cyclize and rearrange to form uroporphyrinogen I (URO1).
Reaction: HMBL -> H2O + URO1
Compartment: cytosol
Where:
  URO1 = uroporphyrinogen I(8-)
PMID: 3805019
Next: step 18

Reaction 18: UROD decarboxylates URO1 to COPRO1
Cytosolic uroporphyrinogen decarboxylase (UROD) catalyzes the sequential removal of four carboxylic groups from the acetic acid side chains of uroporphyrinogen I (URO1) to form coproporphyrinogen I (COPRO1). UROD catalyzes this reaction less efficiently than the decarboxylation of uroporphyrinogen III (de Verneuil et al. 1983).
Reaction: URO1 + 4 H+ -> 4 CO2 + COPRO1
Compartment: cytosol
Enzyme or catalyst: 2xUROD, carbon-carbon lyase activity (EC 4.1)
Where:
  COPRO1 = coproporphyrinogen I(4-)
PMID: 6822570, 8644733, 9564029

Reaction 19: ALB binds extracellular heme
Circulating free heme is cytotoxic. Binding of albumin (ALB) to heme protects cells from this potential toxicity. Heme transported out of cells by ABCG2 may be directly transferred from the transport protein onto HSA (human serum albumin (Desuzinges-Mandon et al. 2010), while heme transported by FLVCR1-1 may initially associated with lipoproteins before transfer to HSA (De Simone et al. 2023).
Reaction: heme + ALB -> ALB:heme
Compartment: extracellular region
Enzyme or catalyst: ALB, heme binding
Where:
  ALB:heme = complex of heme, ALB
PMID: 20705604, 36979511

Reaction 20: ALAD binds to Pb2+
Lead binds to ALAD enzyme displacing half the zinc ions essential for its catalytic activity and inactivating it. Lead is a major environmental toxin and this enzyme is one of its principal molecular targets (Jaffe et al. 2001).
Reaction: 4 Pb2+ + 8x(ALAD:Zn2+) -> 8xALAD:Pb2+:Zn2+ + 4 Zn2+
Compartment: cytosol
Enzyme or catalyst: ALAD, lead ion binding
PMID: 11032836

Genes (14): ABCG2, ALAD, ALAS1, ALAS2, ALB, COX10, COX15, CPOX, FECH, FLVCR1, HMBS, PPOX, UROD, UROS